# Vacuolar transporter chaperone complex, VTC3 variant
Organism: Saccharomyces cerevisiae S288C
Complex Portal accession: CPX-784
Also called: VTC
Assembly: Heteropentamer

Polyphosphate (polyP) polymerase that synthesizes polyP from ATP and translocates polyP across the vacuolar membrane to maintain an intracellular phosphate (Pi) homeostasis. Integral membrane complex enriched at the vacuolar membrane, but also localizes to other cellular compartments. VTC proteins have been implicated in several membrane-related processes, such as sorting of H+-translocating ATPases, endocytosis, ER-Golgi trafficking, vacuole fusion, and the microautophagic scission of vesicles into the vacuolar lumen. May bind calmodulin during some, or all, of these processes. This VTC3 variant is located mostly in the vacuole. VTC5 (P38966) can associate with the VTC complex and may act as an optional regulatory subunit.

Properties: VTC1 and VTC3 are integral membrane proteins with three predicted transmembrane helices at their C-termini. The N-terminal region of VTC3 form large hydrophilic domains exposed to the cytosol and are homologous to VTC4, which has no predicted transmembrane spans but behaves like an integral membrane protein. VTC1/VTC3/VTC4 form a heteropentamer, with the transmembrane regions forming a polyP-selective channel

Gene Ontology: autophagosome membrane (GO:0000421); vacuolar transport (GO:0007034); lysosomal microautophagy (GO:0016237); engulfment of target by autophagosome (GO:0061736); calmodulin binding (GO:0005516); vacuolar transporter chaperone complex (GO:0033254); polyphosphate biosynthetic process (GO:0006799)

Components:
- VTC1 (Vacuolar transporter chaperone complex subunit 1, UniProt P40046), 3 copies
- VTC4 (Vacuolar transporter chaperone complex subunit 4, UniProt P47075), 1 copy
- VTC3 (Vacuolar transporter chaperone 3 complex subunit 3, UniProt Q02725), 1 copy

PDB structures: 8I6V
EMDB maps: EMD-34090, EMD-35208
Evidence: physical interaction evidence used in manual assertion (ECO:0000353); wwpdb:7YTJ
References: PMID 17079729, PMID 36759618, PMID 37066886